Complex: Acetolactate synthase complex
Organism: Saccharomyces cerevisiae S288C
Complex Portal accession: CPX-3034
Also called: AHAS complex; ALS complex; Acetohydroxy-acid synthase complex
Assembly: Heterotetramer

Catalyzes the first step that is common to the biosynthesis of branched-chain amino acids. The reaction involves the irreversible decarboxylation of pyruvate to a bound hydroxyethyl group that then condenses with either a second pyruvate molecule to form 2-acetolactate as the first step in the biosynthesis of valine and leucine. or with 2-ketobutyrate to form 2-aceto-2-hydroxybutyrate as the initial step in the biosynthesis of isoleucine.

Properties: Allosterically inhibited by binding of valine to the regulatory subunit - this inhibition can be overcome by Mg-ATP (CHEBI:30617). The role of FAD in this complex is unclear.

Gene Ontology: acetolactate synthase complex (GO:0005948); acetolactate synthase activity (GO:0003984); branched-chain amino acid biosynthetic process (GO:0009082); mitochondrion (GO:0005739)

Components:
1. FAD (CHEBI:16238), 2 copies
2. magnesium(2+) (CHEBI:18420), 2 copies
3. thiamine(1+) diphosphate (CHEBI:9532), 2 copies
4. ILV2 (Acetolactate synthase catalytic subunit, mitochondrial, UniProt P07342), 2 copies
5. ILV6 (Acetolactate synthase small subunit, mitochondrial, UniProt P25605), 2 copies

EC: 2.2.1.6
Evidence: physical interaction evidence used in manual assertion (ECO:0000353); intact:EBI-9301798
References: PMID 16699828